Reaction: CMP + Ganglioside GM1 (homo sapiens) = CMP-N-acetyl-beta-neuraminate + GA1 (homo sapiens)
Not balanced or not checked.
Compounds:
- CMP (MNXM1103302; chebi:60377), C9H12N3O8P, charge -2, SMILES NC1=NC(=O)N([C@@H]2O[C@H](COP(=O)([O-])[O-])[C@@H](O)[C@H]2O)C=C1
- Ganglioside GM1 (homo sapiens) (MNXM1103858; biggM:gm1_hs), C56H95N3O31*, charge -1, SMILES [*]C(=O)N[C@@H](CO[C@@H]1O[C@H](CO)[C@@H](O[C@@H]2O[C@H](CO)[C@H](O[C@@H]3O[C@H](CO)[C@H](O)[C@H](O[C@@H]4O[C@H](CO)[C@H](O)[C@H](O)[C@H]4O)[C@H]3NC(C)=O)[C@H](O[C@]3(C(=O)[O-])C[C@H](O)[C@@H](NC(C)=O)[C@H]([C@H](O)[C@H](O)CO)O3)[C@H]2O)[C@H](O)[C@H]1O)[C@H](O)/C=C/CCCCCCCCCCCCC
- CMP-N-acetyl-beta-neuraminate (MNXM1103953; chebi:57812), C20H29N4O16P, charge -2, SMILES CC(=O)N[C@H]1[C@H]([C@H](O)[C@H](O)CO)O[C@](OP(=O)([O-])OC[C@H]2O[C@@H](N3C=CC(N)=NC3=O)[C@H](O)[C@@H]2O)(C(=O)[O-])C[C@@H]1O
- GA1 (homo sapiens) (MNXM1104126; biggM:ga1_hs), C45H79N2O23*, charge 0, SMILES [*]C(=O)N[C@@H](CO[C@@H]1O[C@H](CO)[C@@H](O[C@@H]2O[C@H](CO)[C@H](O[C@@H]3O[C@H](CO)[C@H](O)[C@H](O[C@@H]4O[C@H](CO)[C@H](O)[C@H](O)[C@H]4O)[C@H]3NC(C)=O)[C@H](O)[C@H]2O)[C@H](O)[C@H]1O)[C@H](O)/C=C/CCCCCCCCCCCCC

The same reaction in each source database:
- BiGG: CMP C9H12N3O8P + H+ + Ganglioside GM1 (homo sapiens) = CMP-N-acetylneuraminate + GA1 (homo sapiens)

Names: Lactosylceramide Alpha-2, 3-Sialyltransferase

Source identifiers: BiGG HMR_0820
MetaNetX MNXR189985
